SLFN5
Organism: Homo sapiens

Complexes listed under this subunit:
1. SLFN5 x6 [PDB; PDB:7cux, PDB:7q3z]